NBI 77860
organism not stated, Comparative Toxicogenomics Database, MeSH C556497

Interactions in context:
- NBI 77860 binds to and results in decreased activity of CRHR1 protein (PMID 23294766)
